Automatic matches of the figure's words to Homo sapiens gene names (unchecked): TRPM5, TRPM4, TRPM3, TRPM2

Caption: TRPM channels in insulin secretion. On the left is the consensus triggering pathway for insulin secretion in which a glucose-stimulated rise in the ATP/ADP ratio closes ATP-sensitive K+ (KATP) channels, depolarizing the β-cell and activating voltage-gated Na+ (NaV) and Ca2+ (CaV) channels. The latter mediates Ca2+ influx that triggers insulin granule exocytosis. On the right are TRPM channels shown to contribute to β-cell Ca2+ and insulin responses. TRPM4 and (perhaps to a greater degree) TRPM5 mediate an inward Na+ current in response to increases in intracellular Ca2+, perhaps through depletion of Ca2+ stores, contributing to membrane depolarization and control of Ca2+ oscillations. TRPM3 activation by external steroidal signals allows influx of Ca2+. TRPM2 is activated by internal signals that include PKA phosphorylation, cADPR, and hydrogen peroxide (H2O2). Uchida et al. demonstrate a role for TRPM2 in glucose and GLP-1 stimulated Ca2+ responses and insulin secretion. Also intimated in their data is a role for TRPM2 as a regulator of the “amplifying” effects of glucose independent from the channel's role in mediating Ca2+ influx. Putative interactions are shown as red dashed arrows. Mito., mitochondria.
Paper: TRP-ing Down the Path to Insulin Secretion. Patrick E. MacDonald. Diabetes. 2011 Jan;60(1):28-29. PMC3012182, FIG. 1
Pathway figure: TRPM channels in insulin secretion
